AKNAD1: innate immunity interactions
Curated in InnateDB. Organism: Homo sapiens.

- APP interacts with AKNAD1 (physical association). protein array, PMID 21832049